Organism: Streptomyces wedmorensis

Member: Fosfomycin biosynthesis bifunctional protein Fom1, gene fom1, UniProt P96074, EC 2.7.7.104, 5.4.2.9
  2-hydroxyethylphosphonate + CTP => cytidine 5'-{[hydroxy(2-hydroxyethyl)phosphonoyl]phosphate} + diphosphate [RHEA:63420] PMID:28727444
  phosphoenolpyruvate + H(+) => 3-phosphonopyruvate [RHEA:17013] PMID:28727444
  Cofactors: a divalent metal cation
  Evidence for the pathway: experimental (PMID:28727444)
Member: Cytidylyl-2-hydroxyethylphosphonate methyltransferase, gene fom3, UniProt Q56184, EC 2.1.1.308
  cytidine 5'-{[hydroxy(2-hydroxyethyl)phosphonoyl]phosphate} + AH2 + 2 S-adenosyl-L-methionine => cytidine 5'-({hydroxy[(S)-2-hydroxypropyl]phosphonoyl}phosphate) + 5'-deoxyadenosine + L-methionine + A + S-adenosyl-L-homocysteine + 2 H(+) [RHEA:59072] PMID:28678474
  Cofactors: [4Fe-4S] cluster, methylcob(III)alamin
  Function: Involved in fosfomycin biosynthesis (PubMed:17220970, PubMed:24370735, PubMed:28678474). Catalyzes the C-methylation of cytidylyl-2-hydroxyethylphosphonate (HEP-CMP) to form cytidylyl-2-hydroxypropylphosphonate (HPP-CMP). The C-methylation is not stereoselective and the ratio of (S)- to (R)-HPP-CMP is almost equal in vitro (PubMed:28678474).
  Evidence for the pathway: experimental (PMID:17220970, PMID:28678474, PMID:29345912)
Member: Cytidylyl-2-hydroxypropylphosphonate hydrolase, gene fomD, UniProt O83033, EC 3.6.1.-
  cytidine 5'-({hydroxy[(S)-2-hydroxypropyl]phosphonoyl}phosphate) + H2O => (S)-2-hydroxypropylphosphonate + CMP + H(+) [RHEA:77231] PMID:30010320
  Cofactors: Mn(2+), Co(2+)
  Regulation: Hydrolysis of (S)-HPP-CMP is inhibited by CDP.
  Evidence for the pathway: experimental (PMID:30010320)
Member: (S)-2-hydroxypropylphosphonic acid epoxidase, gene hppE, UniProt Q56185, EC 1.11.1.23
  (S)-2-hydroxypropylphosphonate + H2O2 = (1R,2S)-epoxypropylphosphonate + 2 H2O [RHEA:10808] PMID:16015285
  Cofactors: Fe(2+)
  Evidence for the pathway: experimental (PMID:16015285, PMID:19516340)

Pathway: fosfomycin biosynthesis (antibiotic biosynthesis) in Streptomyces wedmorensis.
